Left side:
- 2-oxopentanoate: CHEBI:28644; formula C5H7O3, charge -1; SMILES CCCC(=O)C(=O)[O-]
- L-kynurenine [L-kynurenine zwitterion]: CHEBI:57959; formula C10H12N2O3, charge 0; SMILES Nc1ccccc1C(=O)C[C@H]([NH3+])C(=O)[O-]
Right side:
- L-2-aminopentanoate [L-2-aminopentanoic acid zwitterion]: CHEBI:58441; formula C5H11NO2, charge 0; SMILES CCC[C@H]([NH3+])C(=O)[O-]
- kynurenate: CHEBI:58454; formula C10H6NO3, charge -1; SMILES O=C([O-])c1cc(O)c2ccccc2n1
- H2O [water]: CHEBI:15377; formula H2O, charge 0; SMILES O
Reaction SMILES (left to right): CCCC(=O)C(=O)[O-].NC1=CC=CC=C1C(=O)C[C@H]([NH3+])C(=O)[O-]>>CCC[C@H]([NH3+])C(=O)[O-].O=C([O-])C1=NC2=C(C=CC=C2)C(O)=C1.[H]O[H]
Status: approved, chemically balanced.

Enzymes curated in Swiss-Prot (5 proteins, 5 organisms):
- Aedes aegypti (Yellowfever mosquito) (Culex aegypti): KAT, Kynurenine aminotransferase (Q17CS8; experimental; PMID:15556614)
- Homo sapiens (Human): AADAT, Kynurenine/alpha-aminoadipate aminotransferase, mitochondrial (Q8N5Z0; physiological direction left-to-right; experimental; PMID:18620547)
- Bos taurus (Bovine): AADAT, Kynurenine/alpha-aminoadipate aminotransferase, mitochondrial (Q5E9N4; physiological direction left-to-right; by similarity)
- Mus musculus (Mouse): Aadat, Kynurenine/alpha-aminoadipate aminotransferase, mitochondrial (Q9WVM8; physiological direction left-to-right; by similarity)
- Rattus norvegicus (Rat): Aadat, Kynurenine/alpha-aminoadipate aminotransferase, mitochondrial (Q64602; physiological direction left-to-right; by similarity)

Literature: PMID:18620547, PMID:15556614

These participants make up RHEA:66076: 2-oxopentanoate + L-kynurenine = L-2-aminopentanoate + kynurenate + H2O
Comment: Mutli-step reaction: RHEA:66080 + RHEA:42452
